Target: ATAD5
Organism: Homo sapiens
Identifier: Q96QE3
Protein name: ATPase family AAA domain-containing protein 5

Regulation collected from pathway and interaction resources:
- ATM (Serine-protein kinase ATM) acts on ATAD5 [SPIKE; PMID 17525332]
- CDK1 (Cyclin-dependent kinase 1) inhibits ATAD5 [PhosphoSite, SIGNOR, iPTMnet; PMID 31875566]
- FOXP3 (Forkhead box protein P3) regulates transcription of ATAD5 [HTRIdb; PMID 20554955]
- Small molecules without a cited paper, each acts on ATAD5: 2179, 4212, 42890, 9444 [CancerDrugsDB]
- Phosphorylation at Ser653 by CDK1 [PhosphoSite, SIGNOR; PMID 31875566]

Intercellular roles and location: intracellular